# 3-fluorobenzoate,NADH:oxygen oxidoreductase (1,2-hydroxylating)
KEGG reaction R08108

[Equation]
3-Fluorobenzoate + NADH + Oxygen + H+ <=> 3-Fluorocyclohexadiene-cis,cis-1,2-diol-1-carboxylate + NAD+

[Compounds]
  NAD+ (C00003, C21H28N7O14P2)
  NADH (C00004, C21H29N7O14P2)
  Oxygen (C00007, O2)
  H+ (C00080, H)
  3-Fluorobenzoate (C02364, C7H5FO2)
  3-Fluorocyclohexadiene-cis,cis-1,2-diol-1-carboxylate (C16478, C7H7FO4)

[Substrate-product pairs]
  NAD+ / NADH (RC00001)
  3-Fluorobenzoate / 3-Fluorocyclohexadiene-cis,cis-1,2-diol-1-carboxylate (RC01450)

[Pathways]
  Fluorobenzoate degradation (map00364)
  Microbial metabolism in diverse environments (map01120)

[Enzymes]
  benzoate 1,2-dioxygenase (EC 1.14.12.10)

[Orthologs]
  benzoate/toluate 1,2-dioxygenase subunit alpha (benA-xylX, K05549)
  benzoate/toluate 1,2-dioxygenase subunit beta (benB-xylY, K05550)
  benzoate/toluate 1,2-dioxygenase reductase component (benC-xylZ, K05784)
